MNXR159389: 2-lysophosphatidylethanolamine O-acyl transferase (18:2(9Z,12Z)/14:0)

Reaction: 1-18:2(9Z,12Z)-2-lysophosphatidylethanolamine + tetradecanoyl-CoA = Phosphatidylethanolamine(18:2(9Z,12Z)/14:0) + CoA
Not balanced or not checked.
Compounds:
- 1-18:2(9Z,12Z)-2-lysophosphatidylethanolamine (MNXM1091656; biggM:1agpe182)
- tetradecanoyl-CoA (MNXM1104283; chebi:57385), C35H58N7O17P3S, charge -4, SMILES CCCCCCCCCCCCCC(=O)SCCNC(=O)CCNC(=O)[C@H](O)C(C)(C)COP(=O)([O-])OP(=O)([O-])OC[C@H]1O[C@@H](N2C=NC3=C2N=CN=C3N)[C@H](O)[C@@H]1OP(=O)([O-])[O-]
- Phosphatidylethanolamine(18:2(9Z,12Z)/14:0) (MNXM1093888; biggM:pe182n6140)
- CoA (MNXM727276; chebi:57287), C21H32N7O16P3S, charge -4, SMILES CC(C)(COP(=O)([O-])OP(=O)([O-])OC[C@H]1O[C@@H](N2C=NC3=C2N=CN=C3N)[C@H](O)[C@@H]1OP(=O)([O-])[O-])[C@@H](O)C(=O)NCCC(=O)NCCS

The same reaction in each source database:
- BiGG LPEAT_LNA_MYRS_sn2_c (2-lysophosphatidylethanolamine O-acyl transferase (18:2(9Z,12Z)/14:0)): Coenzyme A + Phosphatidylethanolamine(18:2(9Z,12Z)/14:0) = Tetradecanoyl-CoA (n-C14:0CoA) + 1-18:2(9Z,12Z)-2-lysophosphatidylethanolamine
